Nfkb1: innate immunity interactions
Curated in InnateDB. Organism: Mus musculus.

- Akap8 interacts with Nfkb1 (physical association). coimmunoprecipitation, macrophage, ascites, PMID 19531803
- Bcl2 interacts with Nfkb1 (physical association; Bcl2 dna). chromatin immunoprecipitation assays, B cell, spleen, PMID 16982684; chromatin immunoprecipitation assay, common myeloid progenitor, bone marrow, PMID 18987666
- Bcl3 interacts with Nfkb1 (physical association). pull down, epithelial cell, embryonic kidney cell line, PMID 24459141
- Cmpk2 interacts with Nfkb1 (transcriptional regulation; Cmpk2 dna). chromatin immunoprecipitation assay, monocyte, bone marrow, PMID 21343618
- Complex of 291 interactors (physical association; G3bp1 rna, Mug1 rna, Sepsecs rna, Kif24 rna, Rtn3 rna, Tmem210 rna, Bpifb5 rna, Bcas1 rna, Mamld1 rna, 4933411K16Rik rna, Mfge8 rna, Tead3 rna, Cope rna, P4htm rna, Dnttip1 rna, Rab11fip2 rna, Dnajc10 rna, Src rna, Fbxo28 rna, Fstl4 rna, Mrpl15 rna, Zc3h10 rna, Mob3b rna, Mt4 rna, Bdkrb1 rna, Hmox1 rna, 6030452D12Rik rna, Ubr3 rna, Ikbke rna, Ctnna1 rna, Dcaf7 rna, Kndc1 rna, Camk1g rna, Dcaf5 rna, Hira rna, Ranbp2 rna, Kpnb1 rna, Mink1 rna, BC025446 rna, 1700019G17Rik rna, Ddx17 rna, Taar9 rna, Pgf rna, Mapk8ip2 rna, Rps2 rna, Slc25a4 rna, Chid1 rna, Slc25a1 rna, Pycrl rna, Tmprss3 rna, Gm6460 rna, Draxin rna, Tnxb rna, Fus rna, Rangap1 rna, Stk17b rna, Gtpbp6 rna, Fgfr4 rna, Miox rna, 2310061C15Rik rna, Tnrc6c rna, Nlrc5 rna, Epn1 rna, Dlst rna, Neu1 rna, Asb13 rna, Rere rna, Luc7l2 rna, Srsf1 rna, Ccnc rna, Ebf4 rna, Chd4 rna, Mknk2 rna, Hadh rna, Scarf2 rna, 2310036O22Rik rna, Acsf2 rna, Cxcr4 rna, Ddi2 rna, Mtch2 rna, Zfp692 rna, Ifngr2 rna, March6 rna, Rundc3a rna, Snhg3 rna, Kpna2 rna, Sox15 rna, BC005537 rna, Hdac10 rna, Pcsk7 rna, Npm3 rna, Pfkl rna, Gabarap rna, Serpina10 rna, Ddx51 rna, Sdk2 rna, Csnk1g2 rna, Pi4ka rna, Rnf115 rna, Sumo3 rna, Gnpat rna, Masp2 rna, Tbrg4 rna, Vamp2 rna, Sdf2l1 rna, Alg9 rna, Cth rna, Parvg rna, Tssk5 rna, Sh3rf1 rna, Zranb2 rna, Sec24c rna, Recql5 rna, Psmd6 rna, Parl rna, Rsl24d1 rna, Rnf5 rna, Mdn1 rna, Rab4b rna, Rexo1 rna, Thumpd3 rna, Atp13a2 rna, Pou2af1 rna, Timm23 rna, Chd3 rna, Tmbim6 rna, Ifrd2 rna, Srsf5 rna, Gnas rna, Smg5 rna, Hnrnpab rna, Mal rna, Pex19 rna, Srpr rna, Rnf4 rna, Olfr1163 rna, Traf2 rna, Bap1 rna, Aspa rna, Shisa5 rna, Acaca rna, Ddx50 rna, Olfr684 rna, Rbx1 rna, Coq6 rna, Dtnb rna, Eif4g1 rna, Morc2a rna, Opn5 rna, Anapc2 rna, Lrrc33 rna, Rabggtb rna, Pdia6 rna, Tcf3 rna, Glt8d1 rna, Wdr61 rna, Inhbb rna, Adnp2 rna, Ilf3 rna, Ubp1 rna, Ranbp3 rna, R3hdm1 rna, Mcm7 rna, Xrn2 rna, Hiat1 rna, Mcm4 rna, Pa2g4 rna, P2rx4 rna, Dand5 rna, Slc29a1 rna, Elovl1 rna, Ccna2 rna, Rbm38 rna, Dtymk rna, Appbp2 rna, ORF61 rna, Mef2d rna, Mkrn1 rna, Tkt rna, Ddx49 rna, Dgkz rna, Amy1 rna, Nat10 rna, Ankzf1 rna, Cabin1 rna, Ptp4a2 rna, Lactb2 rna, Pml rna, Imp3 rna, Polr2d rna, Bst2 rna, Emd rna, 2010204K13Rik rna, D4Wsu53e rna, Lrrc71 rna, Rcl1 rna, Arhgap23 rna, Ahcy rna, Bhlhe40 rna, Cyb5r1 rna, Bag3 rna, Ivns1abp rna, Lphn1 rna, Ak2 rna, Spcs3 rna, Tug1 rna, Nedd8 rna, B4galt1 rna, Pitpnm2 rna, 2410001C21Rik rna, Actc1 rna, Rasal1 rna, Rnf123 rna, TDPOZ1 rna, 1300001I01Rik rna, Xrcc6bp1 rna, Rer1 rna, Cyb5b rna, Pcnp rna, Stmn1 rna, Nup62 rna, Gna11 rna, Ncapd2 rna, Dpp7 rna, Vipas39 rna, Arfgap1 rna, Cd72 rna, Mll2 rna, Klhdc2 rna, Mll3 rna, Rmnd1 rna, 2810008D09Rik rna, Wdr77 rna, Slc35c2 rna, Tlk2 rna, Pdcd6 rna, Irf3 rna, Rgl2 rna, Rrnad1 rna, Clk1 rna, BC005624 rna, Zcchc17 rna, Fermt3 rna, Dync1li1 rna, Ing4 rna, Ace rna, Mettl22 rna, Tef rna, Dnaja3 rna, Pafah1b3 rna, Pdcd11 rna, Atp2a1 rna, Sall1 rna, Ctsa rna, Atg4d rna, Rbm6 rna, Slc25a12 rna, Psmb7 rna, Dctn2 rna, Ino80 rna, Chtop rna, Fbxl3 rna, Bmi1 rna, Csnk1d rna, Arl1 rna, Clcn4-2 rna, Tuba3a rna, Oxct1 rna, Trim25 rna, Tbc1d23 rna, Pnp rna, Mbtd1 rna, Trim11 rna, Akt3 rna, Kif1c rna, Prpsap1 rna, Smap2 rna, Larp1 rna, Olfr456 rna, Supt4h1 rna, Spata2 rna, Uhrf1bp1l rna, Sae1 rna). rna immunoprecipitation, B cell, spleen, PMID 23553835
- Complex of 3 interactors (physical association). 3d-structure, PMID 10906335
- Complex of 3 interactors (physical association). coimmunoprecipitation, fibroblast, embryonic fibroblast cell line, PMID 12709443
- Complex of 3 interactors (physical association). coimmunoprecipitation, kidney cell line, PMID 19531803
- Complex of 3 interactors (physical association). electrophoretic mobility supershift assay, fibroblast, embryonic fibroblast cell line, PMID 11342638
- Complex of 3 interactors (physical association; Il15 dna). electrophoretic mobility supershift assay, fibroblast, connective tissue, PMID 10906187
- Complex of 3 interactors (physical association; Myc dna). electrophoretic mobility supershift assay, mammary gland, PMID 16260626
- Complex of 3 interactors (physical association; Nos2 dna). electrophoretic mobility supershift assay, microglial cell, PMID 18586011
- Complex of 3 interactors (physical interaction; Nos2 dna). electrophoretic mobility supershift assay, macrophage, ascites, PMID 10356322
- Complex of 3 interactors (transcriptional regulation; Hamp dna). electrophoretic mobility supershift assay, macrophage, ascites, PMID 19652026
- Complex of 3 interactors (transcriptional regulation; Ifnb1 dna). electrophoretic mobility shift assay, PMID 21343618
- Complex of 4 interactors (other modification; Nos2 dna). electrophoretic mobility supershift assay, macrophage, ascites, PMID 10356322
- Complex of 4 interactors (physical association; Il23a dna). electrophoretic mobility supershift assay, macrophage, ascites, PMID 19592489
- Complex of 4 interactors (physical interaction; Nos2 dna). electrophoretic mobility supershift assay, macrophage, ascites, PMID 10356322
- Csnk1g1 interacts with Nfkb1 (physical association; Csnk1g1 dna). electrophoretic mobility supershift assay, naive B cell, spleen, PMID 20676093
- Ddx58 interacts with Nfkb1 (physical association; Nfkb1 rna). rna immunoprecipitation, B cell, spleen, PMID 23553835
- Gbp5 interacts with Nfkb1 (transcriptional regulation; Gbp5 dna). electrophoretic mobility supershift assay, monocyte, ascites, PMID 21343618; electrophoretic mobility shift assay, PMID 21343618
- Gzmb interacts with Nfkb1 (physical association; Gzmb dna). chromatin immunoprecipitation assays, macrophage, splenocyte, PMID 19265115
- Hdac1 interacts with Nfkb1 (physical association). anti bait coimmunoprecipitation, PMID 11931769; anti bait coimmunoprecipitation, pro-B cell, peripheral blood, PMID 21346255; affinity chromatography technology, PMID 11931769
- Hdac3 interacts with Nfkb1 (physical association). anti bait coimmunoprecipitation, pro-B cell, peripheral blood, PMID 21346255; anti bait coimmunoprecipitation, PMID 22891325
- Hmox1 interacts with Nfkb1 (physical association; Hmox1 dna). chromatin immunoprecipitation assay, heart, PMID 19752329
- Icam1 physically interacts with Nfkb1 (physical interaction; Icam1 dna). chromatin immunoprecipitation assays, epithelial cell, embryonic cell line, PMID 15657065
- Ifit3 interacts with Nfkb1 (transcriptional regulation; Ifit3 dna). electrophoretic mobility supershift assay, monocyte, ascites, PMID 21343618
- Ifnb1 interacts with Nfkb1 (physical association; Ifnb1 dna). electrophoretic mobility supershift assay, fibroblast, embryo, PMID 21209118
- Ifng interacts with Nfkb1 (physical association; Ifng dna). chromatin immunoprecipitation assays, natural killer cell, bone marrow, PMID 16481345
- Il12a interacts with Nfkb1 (physical association; Il12a dna). affinity chromatography technology, macrophage, ascites, PMID 15871905; electrophoretic mobility supershift assay, dendritic cell, spleen, PMID 11602633
- Il12a physically interacts with Nfkb1 (physical interaction; Il12a dna). chromatin immunoprecipitation assays, macrophage, bone marrow, PMID 17982049
- Il12b interacts with Nfkb1 (physical association). chromatin immunoprecipitation assays, macrophage, PMID 19299558; electrophoretic mobility supershift assay, peritoneal macrophage, PMID 12077291
- Il12b interacts with Nfkb1 (physical association; Il12b dna). chromatin immunoprecipitation assays, macrophage, PMID 19299558; electrophoretic mobility supershift assay, peritoneal macrophage, PMID 12077291
- Il12b physically interacts with Nfkb1 (physical interaction; Il12b dna). chromatin immunoprecipitation assays, macrophage, bone marrow, PMID 17982049
- Il15 interacts with Nfkb1 (transcriptional regulation; Il15 dna). chromatin immunoprecipitation assay, monocyte, bone marrow, PMID 21343618
- Il6 interacts with Nfkb1 (physical association; Il6 dna). chromatin immunoprecipitation assays, monocyte, PMID 15241416; electrophoretic mobility supershift assay, B cell, B-lymphoma cell line, PMID 19782405
- Il6 physically interacts with Nfkb1 (physical interaction; Il6 dna). chromatin immunoprecipitation assays, macrophage, ascites, PMID 15241416; chromatin immunoprecipitation assays, macrophage, bone marrow, PMID 17982049
- Il9 physically interacts with Nfkb1 (physical interaction; Il9 dna). electrophoretic mobility shift assay, mast cell, bone marrow, PMID 11254693; electrophoretic mobility supershift assay, mast cell, bone marrow, PMID 11254693
- Irak1bp1 interacts with Nfkb1 (physical association). anti tag coimmunoprecipitation, macrophage, ascites, PMID 20534545
- Irf1 interacts with Nfkb1 (physical association; Irf1 dna). electrophoretic mobility supershift assay, macrophage, ascites, PMID 19556165
- Irf1 physically interacts with Nfkb1 (physical interaction; Irf1 as promoter). electrophoretic mobility supershift assay, macrophage, ascites, PMID 12595462
- Irf4 interacts with Nfkb1 (transcriptional regulation). electrophoretic mobility supershift assay, T cell, spleen, PMID 10770796
- Lcn2 interacts with Nfkb1 (physical association). electrophoretic mobility supershift assay, Sertoli cell, testis, PMID 16322095; chromatin immunoprecipitation assays, Sertoli cell, testis, PMID 16322095
- Nfkb1 interacts with Ankrd1 (physical association). anti bait coimmunoprecipitation, skeletal muscle myoblast, myoblast, PMID 26102030
- Nfkb1 interacts with Ccl2 (physical association; Ccl2 dna). chromatin immunoprecipitation assays, mesangial cell, renal glomerulus, PMID 17507908; electrophoretic mobility supershift assay, fibroblast, embryonic fibroblast cell line, PMID 7799939
- Nfkb1 interacts with Ccl5 (physical association; Ccl5 dna). electrophoretic mobility supershift assay, macrophage, ascites, PMID 16707500
- Nfkb1 interacts with Cd40 (physical association; Cd40 dna). electrophoretic mobility supershift assay, macrophage, ascites, PMID 11751910
- Nfkb1 interacts with Eomes (physical association; Eomes dna). chromatin immunoprecipitation assays, macrophage, splenocyte, PMID 19265115
- Nfkb1 interacts with Gbp2 (transcriptional regulation; Gbp2 dna). chromatin immunoprecipitation assay, monocyte, bone marrow, PMID 21343618
- Nfkb1 interacts with Gbp3 (transcriptional regulation; Gbp3 dna). chromatin immunoprecipitation assay, monocyte, bone marrow, PMID 21343618
- Nfkb1 interacts with Hspa1a (physical association; Hspa1a dna). chromatin immunoprecipitation assay, neuroblast, neuroblastoma cell line, PMID 24041570
- Nfkb1 interacts with Ifnb1 (transcriptional regulation; Ifnb1 dna). chromatin immunoprecipitation assay, macrophage, bone marrow-derived macrophage, PMID 24656046
- Nfkb1 interacts with Il23a (transcriptional regulation; Il23a dna). chromatin immunoprecipitation assay, macrophage, bone marrow, PMID 21097874
- Nfkb1 interacts with Mir29a (physical association; Mir29a dna). chromatin immunoprecipitation assay, T cell, PMID 21785411
- Nfkb1 interacts with Mir29b-1 (physical association; Mir29b-1 dna). chromatin immunoprecipitation assay, T cell, PMID 21785411
- Nfkb1 interacts with Nos2 (physical association; Nos2 dna). chromatin immunoprecipitation assays, macrophage, ascites, PMID 19662631; electrophoretic mobility supershift assay, macrophage, ascites, PMID 19556165; electrophoretic mobility supershift assay, mesangial cell, renal glomerulus, PMID 12138131; affinity chromatography technology, macrophage, ascites, PMID 17041221
- Nfkb1 interacts with Rela (physical association). two hybrid, PMID 9556555; electrophoretic mobility supershift assay, macrophage, ascites, PMID 19531803
- Nfkb1 interacts with Sele (physical association; Sele dna). chromatin immunoprecipitation assays, monocyte, PMID 15241416
- Nfkb1 interacts with Stat2 (transcriptional regulation; Stat2 dna). electrophoretic mobility supershift assay, monocyte, ascites, PMID 21343618; chromatin immunoprecipitation assay, monocyte, bone marrow, PMID 21343618
- Nfkb1 interacts with Tnfrsf4 (physical association; Tnfrsf4 dna). electrophoretic mobility supershift assay, T cell, T-cell lymphoma cell, PMID 17641042; chromatin immunoprecipitation assays, T cell, T-cell lymphoma cell, PMID 17641042
- Nfkb1 interacts with Trim21 (transcriptional regulation; Trim21 dna). chromatin immunoprecipitation assay, monocyte, bone marrow, PMID 21343618
- Nfkb1 physically associates with Nfkb1 (physical association). two hybrid, PMID 9556555; electrophoretic mobility supershift assay, macrophage, ascites, PMID 19531803; anti tag coimmunoprecipitation, epithelial cell, embryonic kidney cell line, PMID 24459141
- Nfkb1 physically interacts with Il23a (physical interaction; Il23a dna). electrophoretic mobility supershift assay, macrophage, ascites, PMID 17182554
- Nfkb1 physically interacts with Nos2 (physical interaction; Nos2 as promoter; Nos2 dna). electrophoretic mobility supershift assay, macrophage, ascites, PMID 12595462
- Nfkb1 physically interacts with Psme2 (physical interaction; Psme2 dna). electrophoretic mobility supershift assay, dendritic cell, spleen, PMID 15944286
- Nfkb1 physically interacts with Sele (physical interaction; Sele dna). chromatin immunoprecipitation assays, macrophage, ascites, PMID 15241416
- Nfkbia interacts with Nfkb1 (physical association; Nfkbia dna). chromatin immunoprecipitation assay, monocyte, bone marrow, PMID 21343618
- Nfkbiz interacts with Nfkb1 (physical association). coimmunoprecipitation, peritoneal macrophage, peritoneum, PMID 15241416; two hybrid, PMID 20211142
- Pax5 interacts with Nfkb1 (transcriptional regulation; Pax5 dna). chromatin immunoprecipitation assays, B cell, B-lymphoma cell line, PMID 19345119
- Prf1 interacts with Nfkb1 (physical association; Prf1 dna). chromatin immunoprecipitation assays, macrophage, splenocyte, PMID 19265115
- Rag1 physically interacts with Nfkb1 (physical interaction; Rag1 dna). chromatin immunoprecipitation assays, immature B cell, bone marrow, PMID 15845455
- Rag2 physically interacts with Nfkb1 (physical interaction; Rag2 dna). chromatin immunoprecipitation assays, immature B cell, bone marrow, PMID 15845455
- Rel interacts with Nfkb1 (physical association). chromatin immunoprecipitation assays, macrophage, bone marrow, PMID 19270711
- Rela interacts with Nfkb1 (physical association). x-ray crystallography, PMID 11970949; coimmunoprecipitation, epithelial cell, embryonic cell line, PMID 15657065; two hybrid, PMID 9405619; x-ray crystallography, PMID 9450761; pull down, PMID 19887633; x-ray crystallography, PMID 11970948; x-ray crystallography, PMID 9865694; x-ray crystallography, PMID 7530332; anti bait coimmunoprecipitation, PMID 20740013; coimmunoprecipitation, PMID 16136188; unspecified method, PMID 9738011; pull down, PMID 21220295
- Rpl13 interacts with Nfkb1 (physical association; Nfkb1 rna). rna immunoprecipitation, B cell, spleen, PMID 23553835
- Tap1 interacts with Nfkb1 (transcriptional regulation; Tap1 dna). chromatin immunoprecipitation assay, monocyte, bone marrow, PMID 21343618
- Tnf interacts with Nfkb1 (physical association; Tnf dna). chromatin immunoprecipitation assays, macrophage, ascites, PMID 19662631
- Tnip2 physically interacts with Nfkb1 (physical interaction). coimmunoprecipitation, macrophage, bone marrow, PMID 15169888